Organism: Homo sapiens
Source: CancerGeneCensus, genetics

Members (7):
CBL, CREBBP, IKZF1, NFKBIE, NOTCH1, NOTCH2, PRKAR1A

Category: Dom/Rec